Organism: Homo sapiens

Regulation collected from pathway and interaction resources:
TGFB1 (Transforming growth factor beta-1 proprotein) activates [this gene product] [HPRD, SPIKE, Wang; PMID 15034927, 16189514]
CTSK (Cathepsin K) activates [this gene product] [HPRD, Wang; PMID 8647860]
ILK (Scaffold protein ILK) inhibits [this gene product] [Lit-BM-17, Wang; PMID 16115889]
Signalling regulators without a cited paper, each activates [this gene product]: ERBB3, JUN, SATB1 [Wang]
AR (Androgen receptor) regulates transcription of [this gene product] [HTRIdb; PMID 20610535]
ESR1 (Estrogen receptor) induces transcription of [this gene product] [DoRothEA-A, HTRI, HTRIdb, PAZAR, DoRothEA confidence A; PMID 20034404]
ETS2 (Protein C-ets-2) induces transcription of [this gene product] [SIGNOR; PMID 11175361]
SATB1 (DNA-binding protein SATB1) induces transcription of [this gene product] [ExTRI, GEREDB, SIGNOR, TRRUST, DoRothEA confidence D; PMID 17343824]
SOX5 (Transcription factor SOX-5) represses transcription of [this gene product] [ExTRI, NTNU.Curated; PMID 18085523]
VHL (von Hippel-Lindau disease tumor suppressor) induces transcription of [this gene product] [SIGNOR, TRRUST; PMID 15824735]
hsa-miR-29a-3p targets the mRNA of [this gene product] [miRTarBase, miRecords; PMID 21880628, 22745231, 23023935, 26199111, 18390668]
hsa-miR-29c targets the mRNA of [this gene product] [miR2Disease, miRTarBase; PMID 18390668, 22745231]
hsa-miR-204-3p targets the mRNA of [this gene product] [miRTarBase; PMID 33505617]
hsa-miR-204-5p targets the mRNA of [this gene product] [miRecords; PMID 20369013]
hsa-miR-29b targets the mRNA of [this gene product] [miRTarBase; PMID 22745231]
hsa-miR-4454 targets the mRNA of [this gene product] [miRTarBase; PMID 32350057]
hsa-miR-767-5p targets the mRNA of [this gene product] [miRTarBase; PMID 22745231]
Binding partners, no direction known: COL1A1 [BioGRID, HINT, HPRD, SPIKE; PMID 2745554, 19542224, 7034958, 16189514]; COL2A1 [HPRD, SPIKE; PMID 2745554, 16189514]; COL3A1 [DIP, HINT, HPRD, InnateDB, Lit-BM-17, SPIKE; PMID 19011090, 2745554, 16189514]; HSPG2 [HPRD, SPIKE; PMID 2745554, 16713569]; PLAT [HPRD, SPIKE; PMID 2745554, 16189514]; PLG [HINT, HPRD, InnateDB; PMID 2745554, 7982919, 7514608]; [this gene product] [HINT, HPRD, NetPath; PMID 2745554, 3402455, 8119487, 9233787, 9501084, 15034927]; TGFBR2 [InnateDB, NetPath; PMID 15034927]; TGM2 [HPRD, SPIKE; PMID 7730416, 16189514]; THBS1 [HPRD, InnateDB; PMID 2745554, 3402455]; VEGFA [BioGRID, HINT, HPRD; PMID 25921830, 9792673]

Intercellular roles and location: ecm, extracellular, intracellular, ligand, ligand regulator, secreted
NetPath pathways: Transforming growth factor beta (TGF-beta) receptor

Target: SPARC
Identifier: P09486
Protein name: SPARC